L-kynurenine degradation in Neurospora crassa (strain ATCC 24698 / 74-OR23-1A / CBS 708.71 / DSM 1257 / FGSC 987)

Class: Amino-acid degradation

Sub-pathway: L-alanine and anthranilate from L-kynurenine
Step 1 of 1: Kynureninase 1, gene kyn-1, UniProt Q7S332, EC 3.7.1.3
  L-kynurenine + H2O = anthranilate + L-alanine + H(+) [RHEA:16813]
  3-hydroxy-L-kynurenine + H2O = 3-hydroxyanthranilate + L-alanine + H(+) [RHEA:25143]
  Cofactors: pyridoxal 5'-phosphate
  Location: Cytoplasm
  Evidence for the pathway: by sequence model
Step 1 of 1: Kynureninase 2, gene kyn-2, UniProt Q7RXY2, EC 3.7.1.3
  L-kynurenine + H2O = anthranilate + L-alanine + H(+) [RHEA:16813]
  3-hydroxy-L-kynurenine + H2O = 3-hydroxyanthranilate + L-alanine + H(+) [RHEA:25143]
  Cofactors: pyridoxal 5'-phosphate
  Location: Cytoplasm
  Function: Catalyzes the cleavage of L-kynurenine (L-Kyn) and L-3-hydroxykynurenine (L-3OHKyn) into anthranilic acid (AA) and 3-hydroxyanthranilic acid (3-OHAA), respectively.
  Evidence for the pathway: by sequence model
